Pathway figure: Insulin-like Growth Factor 1 Signaling in Mammalian Hearing
Paper: Insulin-like Growth Factor 1 Signaling in Mammalian Hearing. Ángela García-Mato, et al. Genes (Basel). 2021 Oct;12(10):1553. PMC8535591, F2
Candidate Homo sapiens genes, from OCR of the figure and alias matching: DUSP1, IGF1, GRB2, IGF1R, CCND1, PDK1, GSK3B, FOXM1, CDC25A, TSC2, TSC1, RHEB, CDK2, BAD, ULK1, ATG13, ATG101

Caption: IGF-1 signaling. Activation of IGF1R can result in signaling via three main pathways: PI3K/AKT, ERK/MAPK and stress kinases (p38 and JNK). The PI3K/AKT pathway modulates cell survival, autophagy, protein synthesis and glucose metabolism; the ERK/MAPK pathway regulates cell growth and differentiation, among other processes; and the stress kinase (p38 and JNK) cascades regulate stress response, proliferation, differentiation, migration and survival. Kinase actions are strictly regulated by phosphatases. PTP1B, protein tyrosine phosphatase 1B; IRS, insulin receptor substrate; GRB2, growth factor receptor-bound protein 2; SOS, son of sevenless; RAS, rat sarcoma; RAF, rapidly accelerated fibrosarcoma; ERK, extracellular signal-regulated kinase; MAPK, mitogen-activated protein kinase; JNK, c-JUN N-terminal kinases; PDK1, phosphoinositide-dependent protein kinase 1; PIP2, phosphatidylinositol 4,5-bisphosphate; PIP3, phosphatidylinositol (3,4,5)-trisphosphate; PI3K, phosphatidylinositol 3-kinase; AKT, thymoma viral proto-oncogene; mTORC1, mammalian target of rapamycin complex 1; mTORC2, mammalian target of rapamycin complex 2; GSK3β, glycogen synthase kinase-3β; TSC1, tuberous sclerosis complex-1; TSC2, tuberous sclerosis complex-2; RHEB, RAS homolog enriched in brain; ULK1, unc-51-like kinase 1; ATG13, mammalian autophagy-related gene 13; FIP200, focal adhesion kinase family-interacting protein of 200 kDa; ATG101, mammalian autophagy-related gene 101; S6K1, p70S6 Kinase 1; 4EBP, eukaryotic translation initiation factor 4E-binding protein; FOXO, forkhead box O; FOXM1, forkhead box protein M1. Data have been compiled from [,,,,,,,,,].
